Tricarboxylic acid cycle in Ovis aries (Sheep)

Class: Carbohydrate metabolism

Member: Succinate dehydrogenase [ubiquinone] cytochrome b small subunit, mitochondrial, gene SDHD, UniProt Q5G2C6
  Location: Mitochondrion inner membrane; Multi-pass membrane protein
  Function: Membrane-anchoring subunit of succinate dehydrogenase (SDH) that is involved in complex II of the mitochondrial electron transport chain and is responsible for transferring electrons from succinate to ubiquinone (coenzyme Q) (By similarity). SDH also oxidizes malate to the non-canonical enol form of oxaloacetate, enol-oxaloacetate. Enol-oxaloacetate, which is a potent inhibitor of the succinate dehydrogenase activity, is further isomerized into keto-oxaloacetate (By similarity).
  Evidence for the pathway: by similarity
